RPRD1B (Homo sapiens): relations recorded in PhosphoSitePlus

RPRD1B has its phosphorylation controlled by AURKB [PMID 30518842]; MTOR [PMID 15302935, 18452278, 18491316, 18669648, 19276368, 19362540 and 19 more].